Curated chemical-gene interactions, Comparative Toxicogenomics Database
Organism: Homo sapiens

Effects on cell and tissue processes:
- the compound results in decreased cell population proliferation, in HT29 Cells (PMID 22091836)
- the compound results in decreased cell population proliferation, in MCF-7 Cells (PMID 22091836)
- the compound results in decreased cell population proliferation, in Breast, Cell Line, Tumor (PMID 22091836)

Compound: bromo(1,3-diethyl-4,5-bis(2-fluorophenyl)-1,3-dihydro-2H-imidazol-2-ylidene)gold(I) (MeSH C570542)
